Methionine
Salmo salar, Comparative Toxicogenomics Database, MeSH D008715

Effects on cell and tissue processes:
- [Dichlorodiphenyl Dichloroethylene affects regulation of cellular amino acid metabolic process] which results in increased abundance of Methionine, in Hepatocytes, Cells, Cultured (PMID 29148584)
